Regulation of the Fanconi anemia pathway
Signed pathway graph from Reactome. Organism: Homo sapiens.
Genes (3): FANCD2, RPS27A, USP1

- FANCD and ub-FANCI-bound chromatin is a complex of ub-FANCD- and  ub-FANCI-bound chromatin
- UniProt:P62988 RPS27A is released or formed from USP1:UAF1, ub-FANCD- and  ub-FANCI-bound chromatin
- phosphate activates or gives rise to (+) FANCD2